EC 2.6.1.95: neomycin C transaminase (BRENDA)
Reaction: neomycin C + 2-oxoglutarate = 6'''-deamino-6'''-oxoneomycin C + L-glutamate
Class: Transferases > Transferring nitrogenous groups > Transaminases
Synonyms: 6'-oxoglucosaminyl:L-glutamate aminotransferase, Neo-18, neoB, neoN
BRENDA pathways: kanamycin biosynthesis
KEGG pathways: Biosynthesis of secondary metabolites
MetaCyc pathways: neomycin biosynthesis

Protein:
- Streptomyces fradiae, Streptomyces fradiae NCIMB 8233 [Huang 2007, Clausnitzer 2011]

Substrates and products:
- NeoB is a bifunctional enzyme that also catalyses the NH2 group transfer at the 6'''-position; Streptomyces fradiae [Clausnitzer 2011]
- neomycin + 2-oxoglutarate -> 6'''-deamino-6'''-dehydro-6'''-oxoneomycin + L-glutamate; Streptomyces fradiae, Streptomyces fradiae NCIMB 8233 [Huang 2007]
- neomycin C + 2-oxoglutarate -> 6'''-hydroxyneomycin C + L-glutamate; Streptomyces fradiae [Clausnitzer 2011]

Molecular weight:
- 48060 Da (Neo-18, calculated from amino acid sequence); Streptomyces fradiae [Huang 2007]
- 48060 Da (Neo-18, electrospray ionization mass spectrometry); Streptomyces fradiae [Huang 2007]

Cloning:
- expressed in Escherichia coli; Streptomyces fradiae [Clausnitzer 2011]
- expressed in Escherichia coli BL21(DE3) cells; Streptomyces fradiae [Huang 2007]

Purification:
- Ni2+-NTA resin column chromatography; Streptomyces fradiae [Huang 2007]

Names used:
- 6'-oxoglucosaminyl:L-glutamate aminotransferase; Streptomyces fradiae [Huang 2007]
- Neo-18; Streptomyces fradiae [Huang 2007]
- neoB; Streptomyces fradiae [Clausnitzer 2011]

References:
[Huang 2007] Huang, F.; Spiteller, D.; Koorbanally, N.A.; Li, Y.; Llewellyn, N.M.; Spencer, J.B. Elaboration of neosamine rings in the biosynthesis of neomycin and butirosin (2007), ChemBioChem, 8, 283-288.
[Clausnitzer 2011] Clausnitzer, D.; Piepersberg, W.; Wehmeier, U.F. The oxidoreductases LivQ and NeoQ are responsible for the different 6-modifications in the aminoglycosides lividomycin and neomycin (2011), J. Appl. Microbiol., 111, 642-651.